HPGDS, hematopoietic prostaglandin D synthase (Homo sapiens)

Lipid-related gene in the LIPID MAPS Proteome Database (LMP001538). Gene ID 27306. UniProt O60760.

Synonyms: GSTS; GSTS1-1; PGD2; PGDS
Alternate names: hematopoietic prostaglandin D synthase; GST class-sigma; prostaglandin-H2 D-isomerase; glutathione S-transferase sigma; glutathione-dependent PGD synthase; glutathione-dependent PGD synthetase; hematopoietic prostaglandin D2 synthase; glutathione-requiring prostaglandin D synthase
Map Location: 4q22.3
EC Number: 5.3.99.2
Summary: Prostaglandin-D synthase is a sigma class glutathione-S-transferase family member. The enzyme catalyzes the conversion of PGH2 to PGD2 and plays a role in the production of prostanoids in the immune system and mast cells. The presence of this enzyme can be used to identify the differentiation stage of human megakaryocytes. [provided by RefSeq, Jul 2008]
Biophysicochemical Properties: Kinetic parameters: KM=8 mM for glutathione for the glutathione-conjugating activity {ECO
Catalytic Activity: (5Z,13E,15S)-9-alpha,11-alpha-epidioxy-15- hydroxyprosta-5,13-dienoate = (5Z,13E,15S)-9-alpha,15-dihydroxy- 11-oxoprosta-5,13-dienoate.
Catalytic Activity: RX + glutathione = HX + R-S-glutathione.
Cofactor: Name=glutathione; Xref=ChEBI
Enzyme Regulation: Prostaglandin PGD2 synthesis is stimulated by calcium and magnesium ions. One calcium or magnesium ion is bound between the subunits of the homodimer. The interactions with the protein are for the most part mediated via water molecules. Magnesium increases the affinity for glutathione, while calcium has no effect on the affinity for glutathione.
Function: Bifunctional enzyme which catalyzes both the conversion of PGH2 to PGD2, a prostaglandin involved in smooth muscle contraction/relaxation and a potent inhibitor of platelet aggregation, and the conjugation of glutathione with a wide range of aryl halides and organic isothiocyanates. Also exhibits low glutathione-peroxidase activity towards cumene hydroperoxide. {ECO
Induction: By 12-O-tetradecanoylphorbol-13-acetate (TPA).
Similarity: Belongs to the GST superfamily. Sigma family.
Similarity: Contains 1 GST C-terminal domain.
Similarity: Contains 1 GST N-terminal domain.
Subcellular Location: Cytoplasm .
Subunit: Homodimer. {ECO
Tissue Specificity: Expressed in a number of megakaryocytic cell lines but not in platelets. Highly expressed in adipose tissue, macrophages and placenta. Also expressed at lower levels in lung, heart, lymph nodes, appendix, bone marrow and fetal liver. {ECO
KEGG pathways: Arachidonic acid metabolism
Reactome pathways: Arachidonic acid metabolism; Synthesis of Prostaglandins (PG) and Thromboxanes (TX)
GO function: calcium ion binding (IDA); glutathione transferase activity (IEA); magnesium ion binding (IDA); prostaglandin-D synthase activity (IDA); protein homodimerization activity (IPI)
GO process: arachidonic acid metabolic process (TAS); cyclooxygenase pathway (TAS); glutathione derivative biosynthetic process (TAS); locomotory behavior (TAS); prostaglandin metabolic process (IDA); signal transduction (NAS); small molecule metabolic process (TAS); xenobiotic metabolic process (TAS)
GO component: cytoplasm (TAS); cytosol (TAS)
Domains: Glutathione S-transferase, C-terminal; Glutathione S-transferase, C-terminal-like; Glutathione S-transferase, N-terminal; Thioredoxin-like fold